One subsystem of iJR904, a genome-scale metabolic model of Escherichia coli str. K-12 substr. MG1655: 14 reactions and 16 genes.

1. Aspartate kinase, EC 2.7.2.4
   L-Aspartate + ATP <=> 4-Phospho-L-aspartate + ADP  (cytosol)
   Genes: thrA or lysC or metL

2. Aspartate-semialdehyde dehydrogenase, EC 1.2.1.11
   L-Aspartate 4-semialdehyde + NADP+ + Phosphate <=> 4-Phospho-L-aspartate + H+ + NADPH  (cytosol)
   Genes: asd

3. Homoserine dehydrogenase (NADPH), EC 1.1.1.3
   L-Homoserine + NADP+ <=> L-Aspartate 4-semialdehyde + H+ + NADPH  (cytosol)
   Genes: metL or thrA

4. Dihydrodipicolinate synthase
   L-Aspartate 4-semialdehyde + Pyruvate => 2,3-Dihydrodipicolinate + 2 H2O + H+  (cytosol)
   Genes: dapA

5. Dihydrodipicolinate reductase (NADPH), EC 1.3.1.26
   2,3-Dihydrodipicolinate + H+ + NADPH => NADP+ + 2,3,4,5-Tetrahydrodipicolinate  (cytosol)
   Genes: dapB

6. Tetrahydrodipicolinate succinylase, EC 2.3.1.117
   H2O + Succinyl-CoA + 2,3,4,5-Tetrahydrodipicolinate => CoA + N-Succinyl-2-L-amino-6-oxoheptanedioate  (cytosol)
   Genes: dapD

7. Succinyldiaminopimelate transaminase, EC 2.6.1.17
   2-Oxoglutarate + N-Succinyl-LL-2,6-diaminoheptanedioate <=> L-Glutamate + N-Succinyl-2-L-amino-6-oxoheptanedioate  (cytosol)

8. Homoserine kinase, EC 2.7.1.39
   ATP + L-Homoserine => ADP + H+ + O-Phospho-L-homoserine  (cytosol)
   Genes: thrB

9. Threonine synthase, EC 4.2.3.1
   H2O + O-Phospho-L-homoserine => Phosphate + L-Threonine  (cytosol)
   Genes: thrC

10. Threonine aldolase, EC 4.1.2.5, 4.1.2.48
   L-Threonine <=> Acetaldehyde + Glycine  (cytosol)
   Genes: ltaE or glyA

11. Succinyl-diaminopimelate desuccinylase, EC 3.5.1.18
   H2O + N-Succinyl-LL-2,6-diaminoheptanedioate => LL-2,6-Diaminoheptanedioate + Succinate  (cytosol)
   Genes: dapE

12. Diaminopimelate epimerase, EC 5.1.1.7
   LL-2,6-Diaminoheptanedioate <=> Meso-2,6-Diaminoheptanedioate  (cytosol)
   Genes: dapF

13. Diaminopimelate decarboxylase, EC 4.1.1.20
   Meso-2,6-Diaminoheptanedioate + H+ => CO2 + L-Lysine  (cytosol)
   Genes: lysA

14. Lysine decarboxylase, EC 4.1.1.18
   H+ + L-Lysine => 1,5-Diaminopentane + CO2  (cytosol)
   Genes: ldcC or cadA

Genes: asd, thrA, lysC, metL, dapB, dapA, lysA, dapF, thrB, ldcC, cadA, dapD, ltaE, glyA, thrC, dapE

Subsystem: Threonine and Lysine Metabolism